thioredoxin-interacting protein
KEGG ortholog K20910
Symbol: TXNIP

Pathways:
- NOD-like receptor signaling pathway (map04621)

Genes in model organisms:
- Homo sapiens (human): TXNIP
- Mus musculus (house mouse): Txnip
- Rattus norvegicus (rat): Txnip
- Danio rerio (zebrafish): txnipa, txnipb

References:
- Chen KS and DeLuca HF. Isolation and characterization of a novel cDNA from HL-60 cells treated with 1,25-dihydroxyvitamin D-3. Biochim Biophys Acta 1219:26-32 (1994) PMID:8086474
